Organism: Coprothermobacter proteolyticus (strain ATCC 35245 / DSM 5265 / OCM 4 / BT)

Sub-pathway: D-ribose 5-phosphate from beta-D-ribopyranose
Step 1 of 2: D-ribose pyranase, gene rbsD (COPRO5265_1468), UniProt B5Y646, EC 5.4.99.62
  beta-D-ribopyranose = beta-D-ribofuranose [RHEA:25432]
  Location: Cytoplasm
  Evidence for the pathway: by sequence model

Pathway: D-ribose degradation (carbohydrate metabolism) in Coprothermobacter proteolyticus (strain ATCC 35245 / DSM 5265 / OCM 4 / BT).
